St3gal5, ST3 beta-galactoside alpha-2,3-sialyltransferase 5 (Rattus norvegicus)

Lipid-related gene in the LIPID MAPS Proteome Database (LMP012779). Gene ID 83505. UniProt Q68G12.

Synonyms: Siat9;
Alternate names: lactosylceramide alpha-2,3-sialyltransferase; ST3GalV; ST3Gal V; GM3 synthase; ganglioside GM3 synthase; CMP-NeuAc:lactosylceramide alpha-2,3-sialyltransferase; sialyltransferase 9 (CMP-NeuAc:lactosylceramide alpha-2,3-sialyltransferase); sialyltransferase 9 (CMP-NeuAc:lactosylceramide alpha-2,3-sialyltransferase; GM3 synthase);
Map Location: 4q33
EC Number: 2.4.99.9
Summary: mouse homolog is an alpha 2,3-sialyltransferase that has activity toward lactosylceramide (LacCer) and synthesizes GM3 [RGD, Feb 2006]
Catalytic Activity: CMP-N-acetylneuraminate + beta-D-galactosyl- (1->4)-beta-D-glucosyl-(1<->1)-ceramide = CMP + alpha-N- acetylneuraminyl-(2->3)-beta-D-galactosyl-(1->4)-beta-D-glucosyl- (1<->1)-ceramide.
Function: Catalyzes the formation of ganglioside GM3 (alpha-N- acetylneuraminyl-2,3-beta-D-galactosyl-1, 4-beta-D- glucosylceramide)
Similarity: Belongs to the glycosyltransferase 29 family
Subcellular Location: Golgi apparatus membrane ; Single-pass type II membrane protein .
KEGG pathways: Glycosphingolipid biosynthesis - ganglio series; Glycosphingolipid biosynthesis, ganglio series, LacCer => GT3; Metabolic pathways
Reactome pathways: Asparagine N-linked glycosylation; Biosynthesis of the N-glycan precursor (dolichol lipid-linked oligosaccharide, LLO) and transfer to a nascent protein; Metabolism of proteins; Post-translational protein modification; Sialic acid metabolism; Synthesis of substrates in N-glycan biosythesis
GO function: lactosylceramide alpha-2,3-sialyltransferase activity (ISS)
GO process: protein glycosylation (IEA); sialylation (ISS)
GO component: integral component of Golgi membrane (IEA)
Domains: Glycosyl transferase, family 29; Sialyltransferase